Possible Homo sapiens genes, matched automatically to the figure's text: BCL2, AMBRA1, ATG12, ATG5, UVRAG, ATG14, ATG7, ATG10, ATG3

Caption: Integrated view of mammalian autophagy. Autophagy is initiated (1) by the nucleation of the phagophore, also called isolation membrane. This membrane vesicle then elongates (2) and closes on itself as a double membraned vesicle, the autophagosome. It selectively engulfs proteins (black) or organelles such as mitochondria, as well as non-selectively a portion of the cytosol. The autophagosome usually fuses with endosomes coming from the endocytic pathway (3). The resulting amphisome then fuses with lysosomes to form autolysosomes, in which macromolecules and proteins are degraded in an acidic environment by lysosomal hydrolases. The Beclin1:hVps35:Atg14L complex controls the initiation process, and is regulated by several associated proteins, such as Ambra1, Bif-1, UVRAG, or Bcl-2. The kinase hVps34 allows the synthesis of phosphatidylinositol-3-phosphate (PtdIns3P), which is essential for the phagophore formation. In parallel, Atg9 and WIPI proteins contribute also to the nucleation and elongation of the phagophore. Below, LC3 proteins (Atg8 orthologs) are cleaved by Atg4, and linked to phosphatidylethanolamine (PE) by the Atg7, Atg3, and Atg12-Atg5:Atg16 conjugation complex, to be finally included into the autophagosomal membrane. It plays a crucial function in the elongation process, and in cargo anchoring to the autophagosome inner cavity, with the help of adaptors like p62. The second conjugation complex, Atg12-Atg5:Atg16, is bound to the inner and the outer membrane of the elongating phagophore, and is supposed to play a role in the elongation as well as the closure of the autophagosome.
Paper: Relationship between the proteasomal system and autophagy. Alain Lilienbaum. Int J Biochem Mol Biol. 2013;4(1):1-26. PMC3627065, Figure 6
Pathway figure: Integrated view of mammalian autophagy
